EC 5.1.1.18: serine racemase (BRENDA) (part 3 of 6)
Reaction: L-serine = D-serine
Activators (+) in Homo sapiens: D-serine (up to 5fold increase in activity) [Shoji 2006]; ATP [Smith 2010, Vorlova 2015]; 1,4-dithiothreitol (chemical reduction with DTT increases the enzyme activity by elevating Vmax) [Wang 2011]; ATP (ATP binding to human serine racemase is strongly cooperative and modulated by glycine, the active-site ligand increases the serine racemase affinity for ATP by about 22fold, abolishing cooperativity. ATP increases the noncooperative glycine binding15fold) [Marchetti 2013]; glycine (glycine stabilizes a protein conformation that binds ATP non-cooperatively and with high affinity, the active-site ligand increases the serine racemase affinity for ATP by about 22fold, abolishing cooperativity. ATP increases the noncooperative glycine binding 15fold) [Marchetti 2013]; glutamate receptor interacting protein (i.e. GRIP, the carboxy terminus of the mouse enzyme contains an amino acid domain that binds to PSD-95/DlgA/zo-1 (PDZ)-containing proteins, such as GRIP, which subsequently activates the racemase. The PDZ domain is an important protein-protein interaction motif) [Ohide 2011]; the enzyme is activated by nucleotides. Serine racemase can also be activated by phosphorylation [Ohide 2011]; protein interacting with C kinase 1 (i.e. PICK1, the carboxy terminus of the mouse enzyme contains an amino acid domain that binds to PSD-95/DlgA/zo-1 (PDZ)-containing proteins, such as PICK1, which subsequently activates the racemase. The PDZ domain is an important protein-protein interaction motif) [Ohide 2011]; ATP (the enzyme is allosterically controlled by ATP, which increases its activity around 7fold through a cooperative binding mechanism) [Bruno 2016]; ATP (activates) [Marchesani 2018, Katane 2016]; Ca2+ [Vorlova 2015]; Mg2+ [Vorlova 2015]; Mn2+ [Vorlova 2015]; ATP (activates the enzyme independently from Mg2+, the nucleotide increases serine racemase activity even in the presence of EDTA, and the effect due to divalent ion and ATP is additive. In the presence of 1 mM ATP, the Km for L-serine is decreased 10fold with little change in Vmax) [Canu 2014]; Mg2+ and ATP modulate serine reacemase activity [Canu 2014]; EDTA has no significant effect on enzyme activity [Katane 2016]
Inhibitors (-) in Homo sapiens: nitric oxide [Shoji 2006]; glycine [Hoffman 2009a]; L-erythro-3-hydroxyaspartate [Hoffman 2009a]; malonate [Hoffman 2009a, Mori 2014, Vorlova 2015]; phosphatidylinositol-4,5-bisphosphate [Smith 2010]; cystamine (abolishes the enzyme activity) [Wang 2011]; S-nitrosylation or membrane binding inhibit racemase activity [Ohide 2011]; 1,4-dihydronicotinamide mononucleotide (the NADH precursor exhibits a partial mixed-type inhibition. Docking simulations suggest that all 1,4-dihydronicotinamide derivatives bind at the interdimeric interface, with the ring positioned in an unoccupied site next to the ATP binding site) [Bruno 2016]; 2,2-dichloromalonate (as malonate, it binds in a small pocket of the active site) [Bruno 2016]; beta-NADH (reduced NADH inhibits the serine racemase, the inhibition is partial, the IC50 value is several-fold higher than the intracellular NADH concentrations. At saturating concentrations of NADH, ATP binds with a 2fold lower affinity and without co-operativity, suggesting ligand competition. But NADH also reduces the weak activity of human serine racemase in the absence of ATP, indicating an additional ATP-independent inhibition mechanism. The inhibitory determinant is the N-substituted 1,4-dihydronicotinamide ring. NAD+ does not seem to compete at all with NADH. Identification of the NADH-binding site, overview) [Bruno 2016]; beta-NADPH [Bruno 2016]; design of high-affinity serine racemase effectors to finely modulate D-serine homeostasis; no enzyme inhibition by ADP and the oxidized forms NAD+ and NADP+. Molecular modeling. The NADH/NAD+ fragments 1-methyl-1,4-dihydronicotinamide (MNA-red), 1,4-dihydronicotinamide mononucleotide (NMN-red), their oxidized forms 1-methylnicotinamide (MNA-ox) and beta-nicotinamide monucleotide (NMN-ox), the fully reduced form of MNA-ox-1-methyl 3-piperidinecarboxamide (MPCA), ADP and diphosphate are screened at 2 mM concentration using the beta-elimination (EC 4.3.1.17) assay to identify the inhibitory determinant of NADH, inhibition mechanism, overview [Bruno 2016]; S-nitrosoglutathione (GSNO, inhibition of human serine racemase by S-nitrosylation at Cys133, Cys128,and Cys269. The time-course is markedly biphasic, with a fast phase associated with the reaction of Cys113. The inhibition results from a conformational change rather than the direct displacement of ATP. Effect of nitrosylation on the cross-talk between ATP binding site and active site, both ATP and glycine bind to their respective sites with the same affinity regardless of the nitrosylation state) [Marchesani 2018]
Inhibitors (-) in Homo sapiens: in silico and pharmacological inhibitor screenings, enzyme homology modeling, four active sites of hSR (two malonate-bound and two ligand-free forms) are used in this protein structure-based virtual screening, ligand docking [Mori 2014]; N-(4-bromophenyl)-N2-[(4-fluorophenoxy)acetyl]glycinamide [Mori 2014]; N2-[(4-bromophenoxy)acetyl]-N-(2,6-difluorophenyl)glycinamide [Mori 2014]; N2-[(4-bromophenoxy)acetyl]-N-(4-iodophenyl)glycinamide [Mori 2014]; N2-[(4-fluorophenoxy)acetyl]-N-(4-iodophenyl)glycinamide [Mori 2014]; 1-(4-acetamidoanilino)-1-oxopropan-2-yl 3-[(2-chlorophenyl)sulfanyl]propanoate [Takahara 2017]; 1-(4-ethoxyanilino)-1-oxopropan-2-yl 3-[(2-chlorophenyl)sulfanyl]propanoate [Takahara 2017]; 1-anilino-1-oxopropan-2-yl 3-[(2-chlorophenyl)sulfanyl]propanoate [Takahara 2017]; 2-(4-acetamidoanilino)-2-oxoethyl 3-(2-fluorophenoxy)propanoate [Takahara 2017]; 2-(4-acetamidoanilino)-2-oxoethyl 3-(phenylsulfanyl)propanoate [Takahara 2017]; 2-(4-acetamidoanilino)-2-oxoethyl 3-[(2-chlorophenyl)sulfanyl]propanoate [Takahara 2017]; 2-(4-acetamidoanilino)-2-oxoethyl 3-[(2-fluorophenyl)sulfanyl]propanoate [Takahara 2017]; 2-(4-acetamidoanilino)-2-oxoethyl 3-[(2-methoxyphenyl)sulfanyl]propanoate [Takahara 2017]; 2-(4-acetamidoanilino)-2-oxoethyl 3-[(3-methoxyphenyl)sulfanyl]propanoate [Takahara 2017]; 2-(4-acetamidoanilino)-2-oxoethyl 3-[(4-methoxyphenyl)sulfanyl]propanoate [Takahara 2017]; 2-(4-acetamidoanilino)-2-oxoethyl 4-(2-methoxyphenyl)butanoate [Takahara 2017]; design, synthesis, and evaluation of inhibitors for wild-type human serine racemase. Serine racemase inhibitors are therapeutic candidates for the treatment of neurodegenerative disorders and epileptic states. No inhibition by 2-(4-acetamidoanilino)-2-oxoethyl 3-[(3-chlorophenyl)sulfanyl]propanoate, N-[2-(4-acetamidoanilino)-2-oxoethyl]-3-[(2-chlorophenyl)sulfanyl]propanamide, N-[2-(4-acetamidoanilino)-2-oxoethyl]-3-[(2-methoxyphenyl)sulfanyl]propanamide, and N-(4-acetamidophenyl)-7-(2-methoxyphenyl)-4-oxoheptanamide [Takahara 2017]; N-(4-acetamidophenyl)-N2-[3-[(2-chlorophenyl)sulfanyl]propanoyl]alaninamide [Takahara 2017]; N-(4-acetamidophenyl)-N2-[3-[(2-methoxyphenyl)sulfanyl]propanoyl]alaninamide [Takahara 2017]; N-(4-acetylphenyl)-2-[(3,4-dichlorophenyl)acetyl]hydrazine-1-carboxamide [Takahara 2017]; N2-[(4-chlorophenoxy)acetyl]-N-(2,3,4-trifluorophenyl)glycinamide [Takahara 2017]; (thiophen-3-yl)propanedioate [Vorlova 2015]; 2,2-dichloromalonate [Vorlova 2015]
Inhibitors (-) in Homo sapiens: 2,2-difluoromalonate [Vorlova 2015]; 2-aminomalonate [Vorlova 2015]; 2-carboxylmalonate [Vorlova 2015]; 2-chloromalonate [Vorlova 2015]; 2-fluoromalonate [Vorlova 2015]; 2-Hydroxymalonate [Vorlova 2015]; 2-nitromalonate [Vorlova 2015]; 3-aminopropane-1,1,3-tricarboxylate [Vorlova 2015]; benzylpropanedioate [Vorlova 2015]; bis(hydroxymethyl)propanedioate [Vorlova 2015]; butylpropanedioic acid [Vorlova 2015]; cyclobutane-1,1,3,3-tetracarboxylate [Vorlova 2015]; dimethylmalonate [Vorlova 2015]; ethane-1,1,2,2-tetracarboxylic acid [Vorlova 2015]; ethane-1,1,2-tricarboxylate [Vorlova 2015]; methylmalonate [Vorlova 2015]; malonate-based inhibitors of mammalian serine racemase, kinetic characterization and structure-based computational study. Enzyme-inhibitor structure-activity relationship. Ligand docking into the human enzyme active site with three thermodynamically favourable water molecules is able to discern qualitatively between good and weak inhibitors. Further improvement in ranking is obtained using advanced PM6-D3H4X/COSMO semiempirical quantum mechanics-based scoring which distinguishes between the compounds with IC50 better/worse than 2 mM, molecular dynamics, method, overview [Vorlova 2015]; oxirane-2,3-dicarboxylate [Vorlova 2015]; propane-1,2,2,3-tetracarboxylate [Vorlova 2015]; glycine (competitive inhibitor, the active site ligand glycine increases the enzyme's affinity for ATP by 22fold and abolishes cooperativity while ATP increases the noncooperative glycine binding 15fold. The in vivo concentration plays a role in D-serine synthesis (i.e., glycine concentration in astrocytes is in the 3-6 mM range)) [Canu 2014]; L-aspartate (competitive) [Canu 2014]; L-erythro-3-hydroxyaspartate (competitive versus L-serine) [Canu 2014]; EDTA impairs only the alpha,beta-elimination reaction, not the racemization. Several dicarboxylic acids are strong, competitive inhibitors of the enzyme [Canu 2014]; EDTA has no significant effect on enzyme activity. No inhibition by D-threo-3-hydroxyaspartate [Katane 2016]
Ki in Homo sapiens: 0.011 mM for L-erythro-3-hydroxyaspartate [Hoffman 2009a]; 0.033 mM for malonate [Hoffman 2009a]; 0.366 mM for glycine [Hoffman 2009a]; 0.018 mM for 1,4-dihydronicotinamide mononucleotide (pH 8.0, 37°C) [Bruno 2016]; 0.019 mM for 2,2-dichloromalonate (pH 8.0, 37°C) [Bruno 2016]; biphasic inhibition kinetics via S-nitrosylation [Marchesani 2018]; 0.049 mM for L-erythro-3-hydroxyaspartate (pH and temperature not specified in the publication) [Canu 2014]; 0.15 mM for glycine (pH and temperature not specified in the publication) [Canu 2014]; 1.9 mM for L-aspartate (pH and temperature not specified in the publication) [Canu 2014]
IC50 in Homo sapiens: 0.243 mM for beta-NADH (pH 8.0, 37°C) [Bruno 2016]; 1.31 mM for malonate (pH and temperature not specified in the publication) [Mori 2014]
KM in Homo sapiens: 4.1 mM for L-serine (pH 8.0) [Hoffman 2009a]; 10.8 mM for D-serine (pH 8.0) [Hoffman 2009a]; Michaelis-Menten kinetic analysis [Wang 2011]; 1-4 mM for L-serine (pH 8.0, 37°C, recombinant enzyme) [Wang 2011]; Michaelis-Menten kinetics, kinetics of serine racemase alpha- and beta-elimination activities, overview [Marchetti 2013]; 40 mM for L-serine (in presence of ATP, pH 8.0, 37°C) [Marchetti 2013]; 48 mM for L-serine (in absence of ATP, pH 8.0, 37°C) [Marchetti 2013]; kinetic analysis [Nitoker 2015]; kinetics of wild-type and mutant enzymes [Marchesani 2018]; 16 mM for L-serine (pH 8.0, 37°C, recombinant wild-type enzyme) [Marchesani 2018]; 50 mM for L-serine (pH 8.0, 37°C, recombinant mutant D318N) [Marchesani 2018]; 54 mM for L-serine (pH 8.0, 37°C, recombinant mutant C113S) [Marchesani 2018]
kcat in Homo sapiens: 0.69 s-1 for L-serine (pH 8.0) [Hoffman 2009a]; 1.41 s-1 for D-serine (pH 8.0) [Hoffman 2009a]; 0.048 s-1 for L-serine (in absence of ATP, pH 8.0, 37°C) [Marchetti 2013]; 0.17 s-1 for L-serine (in presence of ATP, pH 8.0, 37°C) [Marchetti 2013]; 0.85 s-1 for L-serine (pH 8.0, 37°C, recombinant mutant C113S) [Marchesani 2018]; 1.92 s-1 for L-serine (pH 8.0, 37°C, recombinant mutant D318N) [Marchesani 2018]; 2.77 s-1 for L-serine (pH 8.0, 37°C, recombinant wild-type enzyme) [Marchesani 2018]
kcat/KM in Homo sapiens: 0.001 mM-1 s-1 for L-serine (in absence of ATP, pH 8.0, 37°C) [Marchetti 2013]; 0.0042 mM-1 s-1 for L-serine (in presence of ATP, pH 8.0, 37°C) [Marchetti 2013]; 0.016 mM-1 s-1 for L-serine (pH 8.0, 37°C, recombinant mutant C113S) [Marchesani 2018]; 0.038 mM-1 s-1 for L-serine (pH 8.0, 37°C, recombinant mutant D318N) [Marchesani 2018]; 0.17 mM-1 s-1 for L-serine (pH 8.0, 37°C, recombinant wild-type enzyme) [Marchesani 2018]
Specific activity in Homo sapiens: 16.2 µmol/min/mg (pH 8.0) [Hoffman 2009a]; 0.139 µmol/min/mg (purified His-tagged wild-type enzyme, pH 8.0, 37°C, substrate D-serine) [Wang 2012]; 0.263 µmol/min/mg (purified His-tagged wild-type enzyme, pH 8.0, 37°C, substrate L-serine) [Wang 2012]; comparison of racemase activity of recombinant T01H8.2 and human Ser racemase toward several L-amino acids [Katane 2016]; 0.148 µmol/min/mg (purified recombinant enzyme, L-Ser racemase activity, pH 8.0, 30°C) [Katane 2016]
Function in Homo sapiens: malfunction (increased levels of enzyme-mediated D-serine production are associated with amyotrophic lateral sclerosis and Alzheimer's disease) [Hoffman 2010]; physiological function (the enzyme is responsible for D-serine production in the central nervous system, where D-serine acts as a co-agonist of the N-methyl-D-aspartate receptor ion channels) [Hoffman 2010]; malfunction (serine racemase is associated with schizophrenia susceptibility in humans, abnormal N-methyl-D-aspartate receptor function is implicated in the pathophysiology of schizophrenia) [Labrie 2009]; roles of quaternary structure and cysteine residues in the activity of human serine racemase, structure-function relationships of the recombinant enzyme, overview [Wang 2011]; physiological function (D-serine, synthesized by the enzyme, is an important coagonist at the NR1 subunit of the NMDA receptor class of glutamate receptors) [Wang 2011]; physiological function (through cross-talk between allosteric and active sites, intracellular ATP and glycine control D-serine homeostasis, and, indirectly, NMDA receptor activity. The N-methyl D-aspartate (NMDA) receptors play a key role in excitatory neurotransmission, and control learning, memory and synaptic plasticity. Their activity is modulated by the agonist glutamate and by the co-agonists D-serine and glycine) [Marchetti 2013]; physiological function (serine racemase is a key player in neuron activity and in neuropathologies. D-serine is the essential co-agonist of the N-methyl-D-aspartate receptor, that mediates neurotransmission, synaptic plasticity, cell migration and long term potentiation. High and low D-serine levels have been associated with distinct neuropathologies, aging-related deficits and psychiatric disorders due to either hyper- or hypo-activation of the receptor. Serine racemase dual activity is regulated by ATP, divalent cations, cysteine nitrosylation, post-translational modifications, and interactions with proteins that bind either at the N- or C-terminus. Molecular basis of catalysis, regulation and conformational plasticity, overview) [Campanini 2013]; malfunction (serine racemase is implicated with NMDA receptor dysfunction and schizophrenia) [Ohide 2011]; physiological function (serine racemase activity is regulated by several physiological pathways. D-Serine binds to the coagonist site of the NMDA receptors and enhances neurotransmission) [Ohide 2011]; a A65S hSDH mutant of serine dehydratase, EC 4.2.1.13, acquires an additional function of using D-serine as a substrate [Wang 2012]
Function in Homo sapiens: physiological function (human serine racemase catalyzes both the synthesis and the degradation of D-serine, an obligatory co-agonist of the glutamatergic NMDA receptors. It is allosterically controlled by ATP, which increases its activity around 7fold through a cooperative binding mechanism. Serine racemase is allosterically inhibited by NADH and reduced nicotinamide derivatives suggesting a physiological regulation of hSR activity by the glycolytic flux in neurons. NADH binding counteracts ATP activation of the enzyme with a complete loss of cooperativity) [Bruno 2016]; enzyme activity site structure, docking and modeling, overview [Nitoker 2015]; physiological function (serine racemase (SerR) is a pyridoxal 5'-phosphate-dependent enzyme catalyzing the racemization of L-Ser to D-Ser. In mammals, D-Ser is an endogenous coagonist required for the activation of N-methyl-D-aspartate receptors (NMDARs)) [Nitoker 2015]; physiological function (serine racemase is a pyridoxal 5'-phosphate dependent enzyme responsible for the synthesis of D-serine, a neuromodulator of the NMDA receptors. Its activity is modulated by several ligands, including ATP, divalent cations and protein interactors. The enzyme is negatively regulated by reversible S-nitrosylation of cysteine residues, C113, C128, and C269, overview) [Marchesani 2018]; homology modeling of the ligand-free form of the human enzyme, in which the X-ray crystal structure of ligand-free rat enzyme, PDB ID 3HMK, is used as a template [Mori 2014]; physiological function (most of the endogenous free D-serine (about 90%) in the brain is produced by serine racemase. D-Serine in the brain is involved in neurodegenerative disorders and epileptic states as an endogenous co-agonist of the NMDA-type glutamate receptor) [Takahara 2017]; physiological function (serine racemase is a key player in apoptosis and necrosis, physiological regulation of serine racemase, overview. NMDAR-mediated Ca2+ influx at postsynaptic neurons involves Ca2+/calmodulin-dependent activation of neuronal NO synthase. The NO produced here diffuses into adjacent astrocytes or neurons to nitrosylate and inhibit the serine racemase and activate D-amino acid oxidase (DAAO). Cys113, identified as the target residue of serine racemase nitrosylation, is in close proximity to the ATP-binding region and thus nitrosylation might displace ATP from its binding site and inactivate the enzyme. ATP and NO reciprocally activate and inhibit the enzyme by acting at the same protein site. Synthesis of both neuronal and astrocytic D-serine in the brain is dependent on 3-phosphoglycerate dehydrogenase, an enzyme that occurs mainly in astrocytes and which catalyzes the first step in L-serine biosynthesis: L-serine shuttles from astrocytes into neurons where it is transformed by neuronal SR to D-serine. Serine racemase D-serine-related pathway in neuronal apoptosis, D-serine and the enzyme are involved in controlling the extent of NMDAR activation and neurotoxic insults observed in many central nervous disorders, like Alzheimer's disease, amylothrophic lateral sclerosis (ALS), and epilepsy, and also stroke and ischemia, detailed overview) [Canu 2014]
Function in Homo sapiens: physiological function (free D-serine (D-Ser) plays a crucial role in regulating brain function in mammals. In the brain, D-Ser is synthesized by Ser racemase, the enzyme produces D-Ser from L-Ser in a pyridoxal 5'-phosphate-dependent manner. D-Ser binds to the glycine-binding site of the NMDA receptor and potentiates glutamatergic neurotransmission in the central nervous system. Astroglia and/or neuron-derived D-Ser regulates NMDA receptor-dependent long-term potentiation and/or depression in hypothalamic and hippocampal excitatory synapses. Ser racemase also exhibits dehydratase activity toward several hydroxyamino acids) [Katane 2016]
Expression in Homo sapiens: down-regulated (the enzyme is downregulated in the early phase of neuronal apoptosis, but modulation of serine racemase expression by apoptosis is stimulus-dependent) [Canu 2014]; up-regulated (the enzyme accumulates in the late pase of apoptosis. The increased enzyme expression is not dependent on the increased transcription or increased stability of serine racemase mRNA) [Canu 2014]
Localisation in Homo sapiens: cytosol [Hoffman 2010]
Source tissue in Homo sapiens: brain [Xia 2004, Nagayoshi 2005, Labrie 2009, Smith 2010, Nagayoshi 2009, Campanini 2013, Wang 2012, Bruno 2016, Vorlova 2015]; heart (peripheral expression in cardiac myocyte) [Xia 2004]; kidney (peripheral expression in convoluted tubules) [Xia 2004]; liver [Xia 2004, Canu 2014]; NT2-N cell (neuronal like cell line) [Xia 2004]; skeletal muscle [Xia 2004, Canu 2014]; brain (high levels in hippocampus and corpus callosum) [De Miranda 2000]; glioblastoma cell (cell line U87, inverse regulation of enzyme activity by D-serine and nitric oxide) [Shoji 2006]; astrocytoma cell [Wu 2007]; T-98G cell (an astrocytoma cell line) [Wu 2007]; brain (cerebellum and dorsolateral prefrontal cortex, the enzyme is principally glial in all regions, but shows altered expression in schizophrenia increasing in the dorsolateral prefrontal cortex but not in cerebellum, expression analysis in healthy and schizophrenic brains, overview, no expression in Substantia nigra or in dentate gyrus granule cells or pyramidal neurons of the hippocampus and the dorsolateral prefrontal cortex, no expression in granule cells and Golgi cells of he cerebellum) [Verrall 2007]; astrocyte [Steffek 2006, Canu 2014, Katane 2016]; brain (post-mortem sample, increased expression in cortex and hippocampus in schizophrenia) [Steffek 2006]; brain cortex (increased expression in schizophrenia) [Steffek 2006]; hippocampus (increased expression in schizophrenia) [Steffek 2006]; neuron [Steffek 2006, Bruno 2016, Katane 2016]; central nervous system [Wang 2011]; astrocyte (from forebrain, very low expression level) [Balu 2014]; forebrain (high expression level, especially in neocortex and hippocampus) [Balu 2014]; hippocampus (not including stratum pyramidale and the granule cell layer) [Balu 2014]; quantitative immunohistochemic analysis, overview [Balu 2014]; neocortex [Balu 2014]; neuron (in both excitatory and inhibitory neurons in neocortex, GABAergic interneurons) [Balu 2014]; neuron (neurons and astrocytes cross-talk) [Campanini 2013]; brain (the enzyme mainly localizes in brain areas containing high levels of endogenous D-serine (i.e., hippocampus and corpus callosum) with intermediate levels in substantia nigra and caudate and negligible levels in brainstem. During postnatal development in the brain, the enzyme is localized in glutamatergic neurons in the cerebral cortex and in the glutamatergic pyramidal neurons of the hippocampus, where it is mainly present at postsynaptic sites. In the adult cerebellum, levels of the enzyme expression are lower than those reported for the telencephalic regions, a weak enzyme expression is also apparent in GABAergic Purkinje cells) [Canu 2014]
Source tissue in Homo sapiens: heart [Canu 2014]; kidney [Canu 2014]; neuron (predominantly neuronal localization) [Canu 2014]; forebrain [Katane 2016]
Post-translational modification in Homo sapiens: nitrosylation (S-nitrosylation inhibits racemase activity) [Ohide 2011]; phosphoprotein (serine racemase can be activated by phosphorylation) [Ohide 2011]; S-nitrosylation (human serine racemase is nitrosylated at multiple sites, which inhibits the enzyme activity. Besides Cys113, two additional cysteine residues, Cys269, unique to the human orthologue, and Cys128, are recognized as S-nitrosylation sites through mass spectrometry and site-directed mutagenesis. S-nitrosylation produces a partial interruption of the cross-talk between the ATP binding site and the active site. The inhibition results from a conformational change rather than the direct displacement of ATP) [Marchesani 2018]
Variants in Homo sapiens: generation of enzyme mutants by random mutagenesis for determination of structurally and functionally important residues in the enzyme, e.g. S84 and P111, that are crucial for enzyme activity, and C217 and K221 that are important for Mg2+ binding and enzyme stability [Hoffman 2010]; C2D/C6D (site-directed mutagenesis) [Smith 2010]; S84A (site-directed mutagenesis, the mutant is inactive in L- or D-serine racemization, but still shows dehydration activity) [Wang 2012]; C113S (site-directed mutagenesis, the C113S mutant exhibits a KM for L-serine which is 3.5fold higher than for the wild-type enzyme and a 3.3fold lower specific activity. ATP binding to the mutant in the presence of L-serine occurs with a 5fold higher EC50 compared to wild-type, with conserved binding cooperativity. Phenotype, overview) [Marchesani 2018]; D318N (site-directed mutagenesis) [Marchesani 2018]
Subunits in Homo sapiens: 36000-37000, calculated [Xia 2004]; the enzyme structures shows a fold typical of beta-family pyridoxal 5'-phosphate enzymes, with both a large domain and a flexible small domain associated into a symmetric dimer, and indicated a ligand-induced rearrangement of the small domain that organizes the active site for specific turnover of the substrate, ligand-induced shift of small and large domains of the racemase, structure analysis, overview [Smith 2010]; dimer (2 * 40000, recombinant His-tagged enzyme, SDS-PAGE, the major oligomeric form of recombinant enzyme in aqueous solution. The enzyme is most active as a noncovalent dimer containing one or more free sulfhydryls in the enzyme's active center or a modulatory site) [Wang 2011]; x * 36000-37000 [Ohide 2011]; monomer (crystal structure analysis, PDB ID 3L6B) [Marchesani 2018]; homodimer (2 * 42000, native enzyme from brain, SDS-PAGE, 2 * 39000, recombinnat enzyme from HEK-293 cells, SDS-PAGE) [Canu 2014]; dimeric structure analysis, overview [Canu 2014]
Molecular weight in Homo sapiens: 40000 Da (2 * 40000, recombinant His-tagged enzyme, SDS-PAGE, the major oligomeric form of recombinant enzyme in aqueous solution. The enzyme is most active as a noncovalent dimer containing one or more free sulfhydryls in the enzymes active center or a modulatory site) [Wang 2011]; 87500 Da (recombinant His-tagged enzyme, gel filtration) [Wang 2011]
pH optimum in Homo sapiens: 9 (assay at) [Smith 2010]; 9 (about, elimination and racemization activities) [Nagayoshi 2009]; 8 (assay at) [Wang 2011, Marchetti 2013, Wang 2012, Bruno 2016, Marchesani 2018, Takahara 2017, Vorlova 2015]
Temperature optimum in Homo sapiens: 37 °C (assay at) [Smith 2010, Wang 2011, Marchetti 2013, Wang 2012, Bruno 2016, Marchesani 2018, Takahara 2017, Vorlova 2015]
Stability in Homo sapiens: enzyme residues C217 and K221 are important for Mg2+ binding and enzyme stability [Hoffman 2010]
Crystal structure in Homo sapiens: purified recombinant mutant C2D/C6D by sitting drop vapor diffusion, 10 mg/ml protein in 20 mM Tris-HCl, pH 8.0, 100 mM NaCl, 10% glycerol, 0.05 mM PLP, 2 mM MgCl2, 5 mM dithiothreitol, mixed with 25% PEG 3350, 200 mM sodium malonate, and 50 mM MnCl2 as the reservoir solution, 4 days, the selenomethionine-labeled enzyme crystals grow under similar conditions, X-ray diffraction structure determination and analysis at 1.5-1.7 A resolution [Smith 2010]
Cloning in Homo sapiens: cloning from genomic DNA, DNA and amino acid sequence determination [Wu 2007]; optimization for expression in Escherichia coli [Hoffman 2009a]; expression of His-tagged enzyme mutant in Escherichia coli strain Rosetta 2 (DE3) [Smith 2010]; expression of the highly active His-tagged serine racemase from brain in moderate halophilic bacteria, the recombinant enzyme shows 2.6fold higher elimination than racemization activity [Nagayoshi 2009]; enzyme expression of His-tagged enzyme in Escherichia coli strain BL21-CodonPlus(DE3)-RIL [Marchetti 2013]; expression of C-terminally His6-tagged wild-type and mutant enzymes in Escherichia coli strain MC1061 [Wang 2012]; recombinant expression of His-tagged wild-type enzyme in Escherichia coli strain BL21 CodonPlus (DE3)-RIL [Bruno 2016]; sequence comparisons, recombinant expression of His6-tagged wild-type and mutant enzymes in Escherichia coli strain BL21 CodonPlus (DE3)-RIL [Marchesani 2018]; recombinant expression of N-terminally His-tagged enzyme in Escherichia coli [Katane 2016]
Purification in Homo sapiens: expression in Escherichia coli with N-terminal His-tag, purification protocol from inclusion bodies [Nagayoshi 2005]; recombinant enzyme [Hoffman 2009a]; recombinant His-tagged enzyme mutant from Escherichia coli strain Rosetta 2 (DE3) by affinity chromatography and gel filtration to over 98% purity [Smith 2010]; recombinant His-tagged enzyme from Escherichia coli strain BL21-CodonPlus(DE3)-RIL by metal affinity chromatography [Marchetti 2013]; recombinant C-terminally His6-tagged wild-type and mutant enzymes from Escherichia coli strain MC1061 by nickel affinity chromatography and gel filtration [Wang 2012]; recombinant His-tagged wild-type enzyme from Escherichia coli strain BL21 CodonPlus (DE3)-RIL by nickel affinity chromatography [Bruno 2016]; recombinant His6-tagged wild-type and mutant enzymes from Escherichia coli strain BL21 CodonPlus (DE3)-RIL [Marchesani 2018]; recombinant His-tagged enzyme from Escherichia coli nickel affinity chromatography and dialysis, to near homogeneity [Katane 2016]
Application in Homo sapiens: drug development (serine racemase inhibitors might be useful in treatment of neurodegenrative diseases) [Hoffman 2010]; drug development (serine racemase is a promising target for the development of specific inhibitors in the treatment of disorders related to NMDAR dysfunction. Analysis of the molecular basis for rational drug design using the X-ray crystal structures of human and rat serine racemase) [Smith 2010]; pharmacology (because D-serine affects NMDAR signaling throughout the brain, serine racemase is a promising target for the treatment of disorders related to NMDAR dysfunction) [Smith 2010]; drug development (the enzyme and enzyme mutants may serve as targets for future docking studies and drug design) [Nitoker 2015]; drug development (serine racemase inhibitors are therapeutic candidates for the treatment of neurodegenerative disorders and epileptic states) [Takahara 2017]
Names used in Homo sapiens: SRR [Xia 2004, Verrall 2007, Labrie 2009]; SRace [Wu 2007]; hSR [Bruno 2016, Marchesani 2018, Mori 2014, Vorlova 2015]; SerR [Nitoker 2015]; Ser racemase [Katane 2016]

References:
[Xia 2004] Xia, M.; Liu, Y.; Figueroa, D.J.; Chiu, C.S.; Wei, N.; Lawlor, A.M.; Lu, P.; Sur, C.; Koblan, K.S.; Connolly, T.M. Characterization and localization of a human serine racemase (2004), Brain Res. Mol. Brain Res., 125, 96-104.
[De Miranda 2000] De Miranda, J.; Santoro, A.; Engelender, S.; Wolosker, H. Human serine racemase: molecular cloning, genomic organization and functional analysis (2000), Gene, 256, 183-188.
[Shoji 2006] Shoji, K.; Mariotto, S.; Ciampa, A.R.; Suzuki, H. Regulation of serine racemase activity by D-serine and nitric oxide in human glioblastoma cells (2006), Neurosci. Lett., 392, 75-78.
[Nagayoshi 2005] Nagayoshi, C.; Ishibashi, M.; Kita, Y.; Matsuoka, M.; Nishimoto, I.; Tokunaga, M. Expression, refolding and characterization of human brain serine racemase in Escherichia coli with N-terminal His-tag (2005), Protein Pept. Lett., 12, 487-490.
[Wu 2007] Wu, S.; Basile, A.S.; Barger, S.W. Induction of serine racemase expression and D-serine release from microglia by secreted amyloid precursor protein (sAPP) (2007), Curr. Alzheimer Res., 4, 243-251.
[Verrall 2007] Verrall, L.; Walker, M.; Rawlings, N.; Benzel, I.; Kew, J.N.; Harrison, P.J.; Burnet, P.W. D-Amino acid oxidase and serine racemase in human brain: normal distribution and altered expression in schizophrenia (2007), Eur. J. Neurosci., 26, 1657-1669.
[Steffek 2006] Steffek, A.E.; Haroutunian, V.; Meador-Woodruff, J.H. Serine racemase protein expression in cortex and hippocampus in schizophrenia (2006), NeuroReport, 17, 1181-1185.
[Hoffman 2009a] Hoffman, H.E.; Jiraskova, J.; Ingr, M.; Zvelebil, M.; Konvalinka, J. Recombinant human serine racemase: enzymologic characterization and comparison with its mouse ortholog (2009), Protein Expr. Purif., 63, 62-67.
[Hoffman 2010] Hoffman, H.; Jiraskova¡, J.; Zvelebil, M.; Konvalinka, J. Random mutagenesis of human serine racemase reveals residues important for the enzymatic activity (2010), Collect. Czech. Chem. Commun., 75, 59-79.
[Labrie 2009] Labrie, V.; Fukumura, R.; Rastogi, A.; Fick, L.J.; Wang, W.; Boutros, P.C.; Kennedy, J.L.; Semeralul, M.O.; Lee, F.H.; Baker, G.B.; Belsham, D.D.; Barger, S.W.; Gondo, Y.; Wong, A.H.; Roder, J.C. Serine racemase is associated with schizophrenia susceptibility in humans and in a mouse model (2009), Hum. Mol. Genet., 18, 3227-3243.
[Smith 2010] Smith, M.A.; Mack, V.; Ebneth, A.; Moraes, I.; Felicetti, B.; Wood, M.; Schonfeld, D.; Mather, O.; Cesura, A.; Barker, J. The structure of mammalian serine racemase: evidence for conformational changes upon inhibitor binding (2010), J. Biol. Chem., 285, 12873-12881.
[Nagayoshi 2009] Nagayoshi, C.; Ishibashi, M.; Tokunaga, M. Purification and characterization of human brain serine racemase expressed in moderately halophilic bacteria (2009), Protein Pept. Lett., 16, 201-206.
[Wang 2011] Wang, W.; Barger, S.W. Roles of quaternary structure and cysteine residues in the activity of human serine racemase (2011), BMC Biochem., 12, 63.
[Balu 2014] Balu, D.T.; Takagi, S.; Puhl, M.D.; Benneyworth, M.A.; Coyle, J.T. D-Serine and serine racemase are localized to neurons in the adult mouse and human forebrain (2014), Cell. Mol. Neurobiol., 34, 419-435.
[Marchetti 2013] Marchetti, M.; Bruno, S.; Campanini, B.; Peracchi, A.; Mai, N.; Mozzarelli, A. ATP binding to human serine racemase is cooperative and modulated by glycine (2013), FEBS J., 280, 5853-5863.
[Campanini 2013] Campanini, B.; Spyrakis, F.; Peracchi, A.; Mozzarelli, A. Serine racemase: a key player in neuron activity and in neuropathologies (2013), Front. Biosci., 18, 1112-1128.
[Ohide 2011] Ohide, H.; Miyoshi, Y.; Maruyama, R.; Hamase, K.; Konno, R. D-Amino acid metabolism in mammals: biosynthesis, degradation and analytical aspects of the metabolic study (2011), J. Chromatogr. B, 879, 3162-3168.
[Wang 2012] Wang, C.Y.; Ku, S.C.; Lee, C.C.; Wang, A.H. Modulating the function of human serine racemase and human serine dehydratase by protein engineering (2012), Protein Eng. Des. Sel., 25, 741-749.
[Bruno 2016] Bruno, S.; Marchesani, F.; Dellafiora, L.; Margiotta, M.; Faggiano, S.; Campanini, B.; Mozzarelli, A. Human serine racemase is allosterically modulated by NADH and reduced nicotinamide derivatives (2016), Biochem. J., 473, 3505-3516 .
[Nitoker 2015] Nitoker, N.; Major, D.T. Understanding the reaction mechanism and intermediate stabilization in mammalian serine racemase using multiscale quantum-classical simulations (2015), Biochemistry, 54, 516-527 .
[Marchesani 2018] Marchesani, F.; Bruno, S.; Paredi, G.; Raboni, S.; Campanini, B.; Mozzarelli, A. Human serine racemase is nitrosylated at multiple sites (2018), Biochim. Biophys. Acta, 1866, 813-821 .
[Mori 2014] Mori, H.; Wada, R.; Li, J.; Ishimoto, T.; Mizuguchi, M.; Obita, T.; Gouda, H.; Hirono, S.; Toyooka, N. In silico and pharmacological screenings identify novel serine racemase inhibitors (2014), Bioorg. Med. Chem. Lett., 24, 3732-3735 .
[Takahara 2017] Takahara, S.; Nakagawa, K.; Uchiyama, T.; Yoshida, T.; Matsumoto, K.; Kawasumi, Y.; Mizuguchi, M.; Obita, T.; Watanabe, Y.; Hayakawa, D.; Gouda, H.; Mori, H.; Toyooka, N. Design, synthesis, and evaluation of novel inhibitors for wild-type human serine racemase (2017), Bioorg. Med. Chem. Lett., 28, 441-445 .
[Vorlova 2015] Vorlova, B.; Nachtigallova, D.; Jiraskova-Vanickova, J.; Ajani, H.; Jansa, P.; Rezac, J.; Fanfrlik, J.; Otyepka, M.; Hobza, P.; Konvalinka, J.; Lepsik, M. Malonate-based inhibitors of mammalian serine racemase kinetic characterization and structure-based computational study (2015), Eur. J. Med. Chem., 89, 189-197 .
[Canu 2014] Canu, N.; Ciotti, M.T.; Pollegioni, L. Serine racemase a key player in apoptosis and necrosis (2014), Front. Synaptic Neurosci., 6, 9 .
[Katane 2016] Katane, M.; Saitoh, Y.; Uchiyama, K.; Nakayama, K.; Saitoh, Y.; Miyamoto, T.; Sekine, M.; Uda, K.; Homma, H. Characterization of a homologue of mammalian serine racemase from Caenorhabditis elegans the enzyme is not critical for the metabolism of serine invivo (2016), Genes Cells, 21, 966-977 .